A KEGG ortholog group

Name of this ortholog: mitochondrial magnesium exporter 1
KEGG ortholog K28103
Symbol: MME1

Genes in model organisms:
  Saccharomyces cerevisiae (budding yeast): MME1
